Candidate Homo sapiens genes, from OCR of the figure and alias matching: GSK3B, TSC2, AKT2, MTOR, SKP2, CDK2
Candidate Mus musculus genes, from OCR of the figure and alias matching: Gsk3b, Tsc2, Akt2, Mtor, Skp2, Cdk2

Caption: Akt2 facilitates cell cycle progression by regulating two separate pathways: (i) upregulation of Cdk2 and Cyclin D, and (ii) downregulation of p27 at the levels of transcription and protein stability through the upregulation of Skp2. In addition, Akt2 prevents abnormal mitochondrial biogenesis and pathological autophagy through the activation of p70S6K (i.e., phosphorylation at Thr389) and downregulation of PCG-1α. Broken lines and arrows are considered to be part of the pan-Akt pathway; however, our data suggests that Akt2 is not involved in the regulation of these signaling pathways. “×” denotes that these signaling pathways are not affected by Akt2 ablation. Solid lines are signaling pathways that have been confirmed by data presented in this paper. Arrows and “┴” denote up- and downregulation, respectively. ♦ denotes that this signal could cause abnormal mitochondrial biogenesis in the absence of Akt2.
Paper: Ablation of Akt2 Induces Autophagy through Cell Cycle Arrest, the Downregulation of p70S6K, and the Deregulation of Mitochondria in MDA-MB231 Cells. Stacey A. Santi, et al. PLoS One. 2011;6(1):e14614. PMC3031501, F8
Pathway figure: Ablation of Akt2 Induces Autophagy through Cell Cycle Arrest, the Downregulation of p70S6K, and the Deregulation of Mitochondria in MDA-MB231 Cells
